Curated chemical-gene interactions, Comparative Toxicogenomics Database
Organism: Torpedo marmorata

The compound results in increased activity of protein:
- ACHE (PMID 3075)

Compound: sodium bromide (MeSH C027938)
